A compound

[Properties]
- Formula: C20H38O7S
- Exact mass: 422.2338
- Mol weight: 422.58

[Classification]
- Lipids > FA  Fatty acyls > FA07 Fatty esters > FA0702 Wax diesters

This compound is 1,4-Bis(2-ethylhexyl) sulfosuccinate.
KEGG compound C07874
Also called: Docusate hydrogen

[Cross-references]
- CAS: 10041-19-7
- PubChem: 10076
- LIPIDMAPS: LMFA07010721
- NIKKAJI: J8.977J
